C1y-C1z:*-O1a:C1x+C1z+C1z-C1x+C1z+C1z
KEGG reaction class RC03142 (atom-type changes at the reaction centre, the different atoms and the matched atoms)

Substrate-product pairs:
* 13-Desoxyterpendole I / Terpendole I

Reactions:
* 13-Desoxyterpendole I + NADPH + H+ + Oxygen <=> Terpendole I + NADP+ + H2O (R10366)

Pathways:
* Indole diterpene alkaloid biosynthesis (rn00403)
* Biosynthesis of secondary metabolites (rn01110)

Orthologs:
* cytochrome P450 monooxygenase [EC:1.14.13.-] (K18393)
